Caption: Agonist (baclofen) or PAM (CGP7930) activates the GABAB receptor, leading to Gi/o protein/PLCβ/FAK activation, which in turn transactivates the IGF-1R signaling pathway and induces PKC-mediated CREB phosphorylation, thereby upregulating Fmrp expression both at the mRNA and protein levels.
Paper: GABAB receptor upregulates fragile X mental retardation protein expression in neurons. Wenhua Zhang, et al. Sci Rep. 2015;5:10468. PMC4447080, F8
Pathway figure: GABAB receptor upregulates fragile X mental retardation protein expression in neurons
